A biochemical reaction

## Equation
S-Adenosyl-L-methionine + 3'-Hydroxyflavone <=> S-Adenosyl-L-homocysteine + 3'-Methoxyflavone

## Compounds
* S-Adenosyl-L-methionine (C00019, C15H22N6O5S)
* S-Adenosyl-L-homocysteine (C00021, C14H20N6O5S)
* 3'-Hydroxyflavone (C20871, C15H10O3)
* 3'-Methoxyflavone (C20872, C16H12O3)

## Substrate-product pairs
* S-Adenosyl-L-methionine / S-Adenosyl-L-homocysteine (RC00003)
* 3'-Hydroxyflavone / 3'-Methoxyflavone (RC00392)

The reaction described above: S-adenosyl-L-methionine:3'-hydroxyflavone 3'-O-methyltransferase
KEGG reaction R10824

## Enzymes
* flavone 3'-O-methyltransferase (EC 2.1.1.42)
